Possible Homo sapiens genes, matched automatically to the figure's text: TLR4, TIRAP, MYD88, IRAK1, IRAK4, TRAF6, TAB2, TAB1, TLR3, IL1B, APC
Possible Mus musculus genes, matched automatically to the figure's text: Tlr4, Tirap, Myd88, Irak1, Irak4, Traf6, Tab2, Tab1, Tlr3, Il1b, Apc

Caption: TLR-NF-κB signaling in progression or regression of cancer. Upon recognition of a ligand, TLRs transduce signals through a MyD88-dependent signaling pathway, or alternatively a MyD88-independent TRIF-activating pathway. Upon activation of the MyD88-dependent pathway, adapter molecule TIRAP transduces signals to MyD88. MyD88 activates IRAK1 and IRAK4. Activated IRAK1 and IRAK4 lead to activation of TRAF6. TRAF6 activates the TAK1 complex. The TAK1 complex activates the IKK complex comprised of NEMO, IKKα, and IKKβ. IKK complex activation leads to phosphorylation of IKβα, a protein responsible for sequestering NF-κB to the cytoplasm. Once activated, NF-κB translocates to the nucleus to activate genes that can promote or inhibit tumorigenesis. NF-κB also can be activated through TRIF, notably through TLR3. TRIF activation results in RIP1 and TRAF6 activation. Through RIP1 and TRAF6, the TAK1 complex is activated. Following TAK1 complex activation, subsequent steps in NF-κB signaling are shared between the two pathways. Created with Biorender.com.
Paper: Microbial-Derived Toll-like Receptor Agonism in Cancer Treatment and Progression. Eileena F. Giurini, et al. Cancers (Basel). 2022 Jun;14(12):2923. PMC9221178, F2
Pathway figure: Microbial-Derived Toll-like Receptor Agonism in Cancer Treatment and Progression
